Curated chemical-gene interactions, Comparative Toxicogenomics Database
Organism: Homo sapiens

Interactions in context:
- the compound binds to and results in increased activity of CNR2 protein (PMID 18931146, 27194477)

Effects on cell and tissue processes:
- [the compound binds to and results in increased activity of CNR2 protein] which results in increased desensitization of G protein-coupled receptor signaling pathway by arrestin, in CHO Cells (PMID 27194477)

Compound: A-836339 (MeSH C540311)
